CD58 antigen
KEGG ortholog K06492
Symbol: CD58, LFA3

[Pathways]
* Cell adhesion molecules (map04514)
* Epstein-Barr virus infection (map05169)

[Diseases]
* Diffuse large B-cell lymphoma, not otherwise specified (H02434)

[Functional classification]
* KEGG Orthology (KO) > Brite Hierarchies > Protein families: signaling and cellular processes > Cell adhesion molecules
* KEGG Orthology (KO) > Brite Hierarchies > Protein families: signaling and cellular processes > CD molecules
* KEGG Orthology (KO) > Brite Hierarchies > Protein families: signaling and cellular processes > Glycosylphosphatidylinositol (GPI)-anchored proteins
* Cell adhesion molecules > Immunoglobulin superfamily > SLAM/CD2 family
* CD molecules > Proteins
* Glycosylphosphatidylinositol (GPI)-anchored proteins > Others

[Genes in model organisms]
* Homo sapiens (human): CD58

[References]
* Wallner BP et al. Primary structure of lymphocyte function-associated antigen 3 (LFA-3). The ligand of the T lymphocyte CD2 glycoprotein. J Exp Med 166:923-32 (1987) PMID:3309127
